# hsa-miR-28-5p
Organism: Homo sapiens
Identifier: MIMAT0000085

Regulation collected from pathway and interaction resources:
- MYC (Myc proto-oncogene protein) represses transcription of hsa-miR-28-5p [TransmiR; PMID 24843176]